MNXR157122: Exchange of Suberyl-Glycine

Reaction: Suberylglycine [side 1] = Suberylglycine [side 2]
Mass and charge balanced. Transport between compartments.
Compounds:
- Suberylglycine (MNXM82866; chebi:88811), C10H17NO5, charge 0, SMILES O=C(O)CCCCCCC(=O)NCC(=O)O

The same reaction in each source database:
- BiGG EX_subgly_e (Exchange of Suberyl-Glycine): Suberyl-Glycine [model boundary] = Suberyl-Glycine [extracellular]
- BiGG SUBGLYte (Transport of Suberyl-Glycine): Suberyl-Glycine [extracellular] = Suberyl-Glycine [cytosol]
- VMH SUBGLYte: Suberyl-Glycine [cytosol] => Suberyl-Glycine [extracellular]
